PSMB9: innate immunity interactions
Curated in InnateDB. Organism: Homo sapiens.

- Complex of 3 interactors (physical association; PSMB9 dna). affinity chromatography technology, fibrosarcoma cell line, PMID 10921891
- Complex of 3 interactors (physical association; STAT1 as stimulator, IRF1 as stimulator; PSMB9 dna). pull down, PMID 10921891
- Complex of 3 interactors (physical association; TAP1 dna, PSMB9 dna). chromatin immunoprecipitation assays, bladder transitional cell carcinoma cell line, PMID 18694960
- Complex of 3 interactors (physical association; TAP1 dna, PSMB9 dna). chromatin immunoprecipitation assays, bladder transitional cell carcinoma cell line, PMID 18694960; electrophoretic mobility supershift assay, epithelial cell, kidney tumor cell, PMID 11059775
- Complex of 3 interactors (physical association; TAP1 dna, PSMB9 dna). electrophoretic mobility supershift assay, epithelial cell, kidney tumor cell, PMID 11059775
- IRF1 interacts with PSMB9 (physical association; PSMB9 dna). chromatin immunoprecipitation assays, T cell, T-lymphocyte cell line, PMID 16512786; affinity chromatography technology, T cell, T-lymphocyte cell line, PMID 16512786; unspecified method, PMID 8885869; unspecified method, PMID 9632673
- IRF1 physically interacts with PSMB9 (physical interaction; PSMB9 dna). chromatin immunoprecipitation assays, fibrosarcoma cell line, PMID 10921891; electrophoretic mobility supershift assay, melanoma cell line, PMID 9632673
- IRF2 physically interacts with PSMB9 (physical interaction; PSMB9 dna). electrophoretic mobility supershift assay, melanoma cell line, PMID 9632673
- STAT1 interacts with PSMB9 (physical association; PSMB9 dna). chromatin immunoprecipitation assays, T cell, T-lymphocyte cell line, PMID 16512786; affinity chromatography technology, T cell, T-lymphocyte cell line, PMID 16512786; electrophoretic mobility supershift assay, fibrosarcoma cell line, PMID 10764778; unspecified method, PMID 9632673
- STAT1 physically interacts with PSMB9 (physical interaction; PSMB9 dna). electrophoretic mobility supershift assay, fibrosarcoma cell line, PMID 10921891; chromatin immunoprecipitation assays, fibrosarcoma cell line, PMID 10921891; electrophoretic mobility supershift assay, melanoma cell line, PMID 9632673